Tuberonic acid glucoside (cpd05465) in ModelSEED biochemistry

formula C18H27O9, charge -1, mass 387.0; SMILES O=C([O-])C[C@H]1CCC(=O)[C@@H]1C/C=C\CCO[C@@H]1O[C@H](CO)[C@@H](O)[C@H](O)[C@H]1O; InChIKey JFDNMLUPLXZXGV-RKAGECJXSA-M

Synonyms: 12-hydroxyjasmonic acid 12-O-beta-D-glucoside; trans-tuberonic acid glucoside; trans-12-hydroxyjasmonate 12-O-beta-D-glucoside

KEGG C08558; MetaCyc CPD-11510

Formed in:
- 12-Hydroxyjasmonates + UDP-GLUCOSE <=> UDP + H+ + Tuberonic acid glucoside (rxn21045, EC 2.4.1.-)
- UDP-glucose + E-12-hydroxyjasmonate <=> UDP + H+ + Tuberonic acid glucoside (rxn37028, EC 2.4.1.-)